luzindole
Mus musculus, Comparative Toxicogenomics Database, MeSH C057154

Interactions in context:
- luzindole inhibits the reaction [Melatonin results in increased activity of CAT protein] (PMID 23554006)
- luzindole inhibits the reaction [Melatonin results in increased activity of GSR protein] (PMID 23554006)
- luzindole binds to and results in decreased activity of MTNR1B protein (PMID 11270484, 21473625)
- [luzindole binds to and results in decreased activity of MTNR1B protein] which results in decreased susceptibility to Melatonin (PMID 11270484)
- luzindole inhibits the reaction [Melatonin results in increased activity of SOD1 protein] (PMID 23554006)
- luzindole inhibits the reaction [Melatonin results in increased activity of SOD2 protein] (PMID 23554006)

Effects on cell and tissue processes:
- luzindole inhibits the reaction [Melatonin results in decreased cell death], in Hippocampus (PMID 19421166)
- luzindole inhibits the reaction [Melatonin results in increased glutathione metabolic process], in 3T3-L1 Cells (PMID 23554006)
- luzindole inhibits the reaction [Melatonin results in increased positive regulation of catalase activity], in 3T3-L1 Cells (PMID 23554006)
- luzindole inhibits the reaction [Melatonin results in increased positive regulation of glutathione peroxidase activity], in 3T3-L1 Cells (PMID 23554006)
- luzindole inhibits the reaction [Melatonin results in increased positive regulation of superoxide dismutase activity], in 3T3-L1 Cells (PMID 23554006)
